Organism: Homo sapiens
Source: PhosphoSitePlus regulatory sites

Modified sites with a known effect (6):
- Y196 phosphorylation: AEEQVHTyVNTTGVQ | function: protein degradation; molecular association, regulation | process: cell differentiation, induced; signaling pathway regulation; endocytosis, inhibited | protein binding: SOS1 (induced); GRB2 (induced) | note: affects KGFR endocytic trafficking and degradation; activates FGFR1 signaling | PMID 11278583; 21625213; 36410439
- Y306 phosphorylation: PSVNKLVyENINGLS | function: molecular association, regulation | process: cell differentiation, induced | protein binding: SOS1 (induced); GRB2 (induced) | PMID 11278583
- Y349 phosphorylation: RRTALLNyENLPSLP | function: molecular association, regulation | process: cell differentiation, induced | protein binding: SOS1 (induced); GRB2 (induced) | PMID 11278583
- Y392 phosphorylation: NLDPMHNyVNTENVT | function: molecular association, regulation | process: cell differentiation, induced | protein binding: SOS1 (induced); GRB2 (induced) | PMID 11278583
- Y436 phosphorylation: LEHRQLNyIQVDLEG | function: molecular association, regulation | process: cell differentiation, induced; signaling pathway regulation | protein binding: SHP-2 (induced) | note: activates FGFR1 signaling | PMID 11278583; 36410439
- Y471 phosphorylation: PTRRTELyAVIDIER | function: molecular association, regulation | process: cell differentiation, induced | protein binding: SHP-2 (induced) | PMID 11278583

Protein: FRS2 (fibroblast growth factor receptor substrate 2)
Protein type: Adaptor/scaffold
UniProt: Q8WU20
